14alpha-Methylsteroid + [Reduced NADPH---hemoprotein reductase] + Oxygen <=> 14alpha-Hydroxymethylsteroid + [Oxidized NADPH---hemoprotein reductase] + H2O
KEGG reaction R12119

Equation:
14alpha-Methylsteroid + [Reduced NADPH---hemoprotein reductase] + Oxygen <=> 14alpha-Hydroxymethylsteroid + [Oxidized NADPH---hemoprotein reductase] + H2O

Compounds:
  H2O (C00001, H2O)
  Oxygen (C00007, O2)
  [Reduced NADPH---hemoprotein reductase] (C03024)
  [Oxidized NADPH---hemoprotein reductase] (C03161)
  14alpha-Methylsteroid (C21918, C20H34)
  14alpha-Hydroxymethylsteroid (C21920, C20H34O)

Substrate-product pairs:
  14alpha-Methylsteroid / 14alpha-Hydroxymethylsteroid (RC00257)

Enzymes:
  sterol 14alpha-demethylase (EC 1.14.14.154)

Comment:
  the first step of three-step reaction (see R12118, R12119+R12120+R12121)

Cross-references:
  RHEA: 68063
